Organism: Lentzea aerocolonigenes (Lechevalieria aerocolonigenes) (Saccharothrix aerocolonigenes)

Member: 4'-demethylrebeccamycin synthase, gene rebG, UniProt Q8KHE4, EC 4.3.3.5
  4'-demethylrebeccamycin + H2O = dichloroarcyriaflavin A + beta-D-glucose [RHEA:27397] PMID:16575939

Pathway: Alkaloid biosynthesis in Lentzea aerocolonigenes (Lechevalieria aerocolonigenes) (Saccharothrix aerocolonigenes).
